XMP biosynthesis via de novo pathway in Arabidopsis thaliana (Mouse-ear cress)

Class: Purine metabolism

Sub-pathway: XMP from IMP
Step 1 of 1: Inosine-5'-monophosphate dehydrogenase 2, gene At1g16350, UniProt Q9SA34, EC 1.1.1.205
  IMP + NAD(+) + H2O = XMP + NADH + H(+) [RHEA:11708]
  Cofactors: K(+)
  Regulation: Mycophenolic acid (MPA) is a non-competitive inhibitor that prevents formation of the closed enzyme conformation by binding to the same site as the amobile flap. In contrast, mizoribine monophosphate (MZP) is a competitive inhibitor that induces the closed conformation. MPA is a potent inhibitor of mammalian IMPDHs but a poor inhibitor of the bacterial enzymes. MZP is a more potent inhibitor of bacterial IMPDH.
  Location: Cytoplasm
  Function: Catalyzes the conversion of inosine 5'-phosphate (IMP) to xanthosine 5'-phosphate (XMP), the first committed and rate-limiting step in the de novo synthesis of guanine nucleotides, and therefore plays an important role in the regulation of cell growth.
  Evidence for the pathway: by sequence model
Step 1 of 1: Inosine-5'-monophosphate dehydrogenase 1, gene IMPDH (At1g79470), UniProt P47996, EC 1.1.1.205
  IMP + NAD(+) + H2O = XMP + NADH + H(+) [RHEA:11708]
  Cofactors: K(+)
  Regulation: Mycophenolic acid (MPA) is a non-competitive inhibitor that prevents formation of the closed enzyme conformation by binding to the same site as the amobile flap. In contrast, mizoribine monophosphate (MZP) is a competitive inhibitor that induces the closed conformation. MPA is a potent inhibitor of mammalian IMPDHs but a poor inhibitor of the bacterial enzymes. MZP is a more potent inhibitor of bacterial IMPDH.
  Location: Cytoplasm
  Function: Catalyzes the conversion of inosine 5'-phosphate (IMP) to xanthosine 5'-phosphate (XMP), the first committed and rate-limiting step in the de novo synthesis of guanine nucleotides, and therefore plays an important role in the regulation of cell growth.
  Evidence for the pathway: by sequence model
